Son (MGI:MGI:98353)
Organism: Mus musculus
Type: Gene Ontology causal activity model

Annotated activities:
- Son has RS domain binding; input Rsrc1 [physical interaction: PMID 15798186]
- Son has protein binding; input Fyn [physical interaction: PMID 9185665]
- Son has protein binding; input Rsrc1 [physical interaction: PMID 15798186]